EC 1.14.15.6, cholesterol monooxygenase (side-chain-cleaving) (SABIO-RK enzyme)
Other names: cholesterol,reduced-adrenal-ferredoxin:oxygen oxidoreductase (side-chain-cleaving); cholesterol desmolase; cytochrome P-450scc; desmolase, steroid 20-22; C27-side chain cleavage enzyme; cholesterol 20-22-desmolase; cholesterol C20-22 desmolase; cholesterol side-chain cleavage enzyme; cholesterol side-chain-cleaving enzyme; enzymes, cholesterol side-chain-cleaving; steroid 20-22 desmolase; steroid 20-22-lyase
Class: Oxidoreductases > Acting on paired donors with incorporation of molecular oxygen > With a reduced iron-sulfur protein as one donor, and incorporation of one atom of oxygen

Reactions measured:
- H+ + NADPH + O2 + Cholesterol <-> H2O + NADP+ + 20alpha-Hydroxycholesterol
- H+ + NADPH + O2 + Cholesterol <-> H2O + NADP+ + 22beta-Hydroxycholesterol
- O2 + Cholesterol + Reduced adrenal ferredoxin <-> H2O + Oxidized adrenal ferredoxin + 4-Methylpentanal + Pregnenolone
- O2 + Ferredoxin + 20alpha,22beta-Dihydroxycholesterol <-> Ferredoxin + 4-Methylpentanal + Pregnenolone
- H+ + NADPH + O2 + 17alpha,20alpha-Dihydroxycholesterol <-> H2O + NADP+ + 4-Methylpentanal + 17alpha-Hydroxypregnenolone
- H+ + NADPH + O2 + 20alpha-Hydroxycholesterol <-> H2O + NADP+ + 20alpha,22beta-Dihydroxycholesterol
- H+ + NADPH + O2 + 22beta-Hydroxycholesterol <-> H2O + NADP+ + 20alpha,22beta-Dihydroxycholesterol
- O2 + Reduced adrenal ferredoxin + Cholesta-5,7-dien-3beta-ol <-> H2O + Oxidized adrenal ferredoxin + 4-Methylpentanal + 7-Dehydropregnenolone
- O2 + Reduced ferredoxin + Cholest-5-ene-3beta,25-diol <-> H2O + Oxidized ferredoxin + Pregnenolone + 4-Methyl-4-hydroxypentanal